# Cyclovirobuxine C
KEGG compound C10801

## Properties
Formula: C27H48N2O
Exact mass: 416.3767
Mol weight: 416.68

## Classification
Phytochemical compounds > Alkaloids > Alkaloids derived by amination reactions > Steroid alkaloids

## Cross-references
CAS: 30276-35-8
PubChem: 12984
KNApSAcK: C00002247
NIKKAJI: J2.779.761J
